Drug: Oyster shell (JP19)
KEGG drug D06790
Also called: Powdered oyster shell (JP19)

Properties:
Source: Ostreidae
Component: Calcium carbonate, Scleroprotein, Calcium phosphate, Silicate

Efficacy:
Antacid, Diuretic, Sedative

Classification:
Therapeutic category of drugs in Japan > 5  Crude drugs and Chinese medicine formulations > 51  Crude drugs > 510  Crude drugs > 5100  Crude drugs
Classification of Japanese OTC drugs > Agents for digestive organs > 14 Two or more combinations from antacids, stomachics, digestives, and intestinal regulators
Classification of Japanese OTC drugs > Nourishing tonics and health supplements > 44 Calcium based drugs
Risk category of Japanese OTC drugs > Third-class OTC drugs > Crude drugs > Oyster shell
Traditional Chinese Medicine in Japan > Crude drugs > Drugs for Qi > Sedative drugs
Crude drugs > Animals > Mollusks
Drugs listed in the Japanese Pharmacopoeia > Crude drugs

Comment:
Osteridae Oyster shell
Major component: Calcium carbonate
Therapeutic category: 5100
Product: D06790<JP>

Cross-references:
PubChem: 47208441
